Organism: Homo sapiens

Regulation collected from pathway and interaction resources:
Binding partners, no direction known: HNF4A [HPRD, SPIKE; PMID 11916906]; NUFIP1 [HINT, HuRI, IntAct; PMID 25170085, 27594683, 33961781, 28514442, 32296183]; PPARG [HINT, Lit-BM-17; PMID 11500849, 19596656]

Intercellular roles and location: intracellular

Target: ZNHIT3
Identifier: Q15649
Protein name: Zinc finger HIT domain-containing protein 3